DTDP-L-rhamnose biosynthesis in Salmonella typhimurium (strain LT2 / SGSC1412 / ATCC 700720)

Class: Carbohydrate biosynthesis

Member: dTDP-glucose 4,6-dehydratase, gene rfbB (STM2097), UniProt P26391, EC 4.2.1.46
  dTDP-alpha-D-glucose = dTDP-4-dehydro-6-deoxy-alpha-D-glucose + H2O [RHEA:17221] PMID:11796113
  Cofactors: NAD(+)
  Evidence for the pathway: by similarity
Member: dTDP-4-dehydrorhamnose 3,5-epimerase, gene rfbC (STM2094), UniProt P26394, EC 5.1.3.13
  dTDP-4-dehydro-6-deoxy-alpha-D-glucose = dTDP-4-dehydro-beta-L-rhamnose [RHEA:16969] PMID:17046787
  Function: Catalyzes the epimerization of the C3' and C5'positions of dTDP-6-deoxy-D-xylo-4-hexulose, forming dTDP-6-deoxy-L-lyxo-4-hexulose.
  Evidence for the pathway: curator inference (PMID:17046787)
Member: dTDP-4-dehydrorhamnose reductase, gene rfbD (STM2096), UniProt P26392, EC 1.1.1.133
  dTDP-beta-L-rhamnose + NADP(+) = dTDP-4-dehydro-beta-L-rhamnose + NADPH + H(+) [RHEA:21796] PMID:12057193
  Cofactors: Mg(2+)
  Function: Involved in the biosynthesis of the dTDP-L-rhamnose which is an important component of lipopolysaccharide (LPS). Catalyzes the reduction of dTDP-6-deoxy-L-lyxo-4-hexulose to yield dTDP-L-rhamnose. RmlD uses NADH and NADPH nearly equally well.
  Evidence for the pathway: by similarity
Member: Glucose-1-phosphate thymidylyltransferase, gene rmlA (STM2095), UniProt P26393, EC 2.7.7.24
  dTTP + alpha-D-glucose 1-phosphate + H(+) = dTDP-alpha-D-glucose + diphosphate [RHEA:15225] PMID:8382158
  Cofactors: Mg(2+)
  Function: Catalyzes the formation of dTDP-glucose, from dTTP and glucose 1-phosphate, as well as its pyrophosphorolysis. Is the first of four enzymes commited to biosynthesis of dTDP-L-rhamnose in S.typhimurium LT2. Is also able to convert non natural substrates such as a wide array of alpha-D-hexopyranosyl, deoxy-alpha-D-glucopyranosyl, aminodeoxy-alpha-D-hexopyranosyl and acetamidodeoxy-alpha-D-hexopyranosyl phosphates to their corresponding dTDP- and UDP-nucleotide sugars.
  Evidence for the pathway: curator inference (PMID:8382158)
